Organism: Homo sapiens

Steps in order, forming a cycle whose starting point here is arbitrary:

1. IL-37 binds caspase-1 active tetramer
Inputs: IL37 + Caspase-1 tetramer
Outputs: IL37:2x(CASP1(120-197):CASP1(317-404))
Compartment: cytosol
Interleukins (IL) are immunomodulatory proteins that elicit a wide array of responses in cells and tissues. Interleukin 37 (IL-37, IL-1 F7) is a member of the IL-1 family. There are five isoforms of IL-37 (a-e) of which transcript IL-37b is known to be functional (Sharma et al. 2008). This isoform is represented in UniProt as the canonical form of IL-37 and in Reactome as the full length, unprocessed form of IL-37. Like several other IL-1 family members, IL-37 is synthesized as a precursor that requires processing (primarily by caspase 1) to attain full receptor agonist or antagonist function. The processing of IL-37 begins by the binding of Caspase to the protein. This is a black box event because the precise Caspase binding site in IL-37 is unclear.
Where:
  Caspase-1 tetramer = complex of 2 Caspase-1 p10/p20 dimer
  Caspase-1 p10/p20 dimer = complex of CASP1(317-404), CASP1(120-297)
  IL37:2x(CASP1(120-197):CASP1(317-404)) = complex of IL37, Caspase-1 tetramer
References, PMID: 12096920, 11145836, 24481253, 18390730
Next: step 2

2. CASP1 active tetramer complex cleaves IL-37
Inputs: IL37:2x(CASP1(120-197):CASP1(317-404))
Outputs: IL37(1-?):IL37(?-218):CASP1(120-197):CASP1(317-404)
Compartment: cytosol
Catalyst: IL37:2x(CASP1(120-197):CASP1(317-404)), cysteine-type endopeptidase activity (EC 3.4.22.-)
Interleukins (IL) are immunomodulatory proteins that elicit a wide array of responses in cells and tissues. Interleukin 37 (IL-37, IL-1 F7) is a member of the IL-1 family. There are five isoforms of IL-37 (a-e) of which transcript IL-37b is known to be functional (Sharma et al. 2008). This isoform is represented in UniProt as the canonical form of IL-37 and in Reactome as the full length, unprocessed form of IL-37. Like several other IL-1 family members, IL-37 is synthesized as a precursor that requires processing (primarily by caspase 1) to attain full receptor agonist or antagonist function. The putative caspase 1 cleavage site is at aspartic acid 20 (Kumar et al. 2002). However, other truncation sites in IL-37 have been suggested (Pan et al. 2001). Caspase 1 may not be the only enzyme responsible for IL-37 processing (Sharma et al. 2008). This is a black box event because the cleavage sites and the enzymes responsible for the processing of IL-37 are uncertain.
Where:
  IL37(1-?):IL37(?-218):CASP1(120-197):CASP1(317-404) = complex of IL37(?-218), Caspase-1 p10/p20 dimer, IL37(1-?)
References, PMID: 12096920, 11145836, 24481253, 18390730
Next: step 3

3. IL37(1-?) and IL37 (?-) dissocates from IL37(1-?):IL37(?-218):CASP1(120-197):CASP1(317-404)
Inputs: IL37(1-?):IL37(?-218):CASP1(120-197):CASP1(317-404)
Outputs: IL37(?-218) + IL37(1-?) + Caspase-1 tetramer
Compartment: cytosol
Interleukins (IL) are immunomodulatory proteins that elicit a wide array of responses in cells and tissues. Interleukin 37 (IL-37, IL-1 F7) is a member of the IL-1 family. There are five isoforms of IL-37 (a-e) of which transcript IL-37b is known to be functional (Sharma et al. 2008). This isoform is represented in UniProt as the canonical form of IL-37 and in Reactome as the full length, unprocessed form of IL-37. Like several other IL-1 family members, IL-37 is synthesized as a precursor that requires processing (primarily by caspase 1) to attain full receptor agonist or antagonist function. The putative caspase 1 cleavage site is at aspartic acid 20 (Kumar et al. 2002). However, other truncation sites in IL-37 have been suggested (Pan et al. 2001). Once processed, Caspase 1 dissociates from the protein. Caspase 1 may not be the only enzyme responsible for IL-37 processing (Sharma et al. 2008). These events ultimately lead to suppression of cytokine production in several types of immune cells resulting in reduced inflammation. This is a black box event because the cleavage sites and the enzymes responsible for the processing of IL-37 are uncertain.
References, PMID: 12096920, 11145836, 24481253, 18390730
Next: step 10, step 14, step 4, step 1, step 13

4. IL37, IL37(?-218) translocates from cytosol to extracellular region
Inputs: IL37,IL37(?-218) [cytosol]
Outputs: IL37,IL37(?-218) [extracellular region]
Interleukins (IL) are immunomodulatory proteins that elicit a wide array of responses in cells and tissues. Interleukin 37 (IL-37, IL-1 F7) is a member of the IL-1 family. There are five isoforms of IL-37 (a-e) of which transcript IL-37b is known to be functional (Sharma et al. 2008). This isoform is represented in UniProt as the canonical form of IL-37 and in Reactome as the full length, unprocessed form of IL-37. Like several other IL-1 family members, IL-37 is synthesized as a precursor that requires processing (primarily by caspase 1) to attain full receptor agonist or antagonist function. The putative caspase 1 cleavage site is at aspartic acid 20 (Kumar et al. 2002). Both full length and cleaved IL-37 can be secreted from the cytosol to the extracellular space via a mechanism dependent on caspase 1 cleavage of IL-37 (Bulau A M et al. 2014).
Where:
  IL37,IL37(?-218) = any of IL37, IL37(?-218)
References, PMID: 12096920, 24481253, 18390730
Next: step 5, step 9

5. IL37 binds IL18R1
Inputs: IL18R1 [plasma membrane] + IL37,IL37(?-218) [extracellular region]
Outputs: IL18R1:IL37,IL37(?-218) [plasma membrane]
Interleukins (IL) are immunomodulatory proteins that elicit a wide array of responses in cells and tissues. Interleukin 37 (IL-37, IL-1F7) is a member of the IL-1 family. There are five isoforms of IL37 (a e) of which transcript IL-37 is known to be functional (Sharma et al. 2008). This isoform is represented in UniProt as the canonical form of IL-37 and in Reactome as the full length, unprocessed form of IL-37. Like several other IL-1 family members, IL-37 is synthesized as a precursor that requires processing (primarily by caspase 1) to attain full receptor agonist or antagonist function. (Kumar et al. 2002). Both full length and processed IL-37 can bind the Interleukin 18 receptor 1 (IL-18R1) but binding of processed IL-37 is more effective (Shi et al. 2003, Kumar et al. 2002). Subsequently, Single Ig IL-1 related receptor (SIGIRR, TIR 8,IL-1R8) is recruited and facilitates the suppression of cytokine production in several types of immune cells resulting in reduced inflammation.
Where:
  IL18R1:IL37,IL37(?-218) = complex of IL18R1, IL37,IL37(?-218)
References, PMID: 12381835, 12096920, 18390730, 12809600
Next: step 6

6. IL37:IL18R1 binds SIGIRR
Inputs: IL18R1:IL37,IL37(?-218) + SIGIRR
Outputs: IL18R1:IL37,IL37(?-218):SIGIRR
Compartment: plasma membrane
Interleukins (IL) are immunomodulatory proteins that elicit a wide array of responses in cells and tissues. Interleukin 37 (IL-37, IL-1 F7) is a member of the IL-1 family. There are five isoforms of IL-37 (a-e) of which transcript IL-37b is known to be functional (Sharma et al. 2008). This isoform is represented in UniProt as the canonical form of IL-37 and in Reactome as the full length, unprocessed form of IL-37. IL-37 can bind the Interleukin-18 receptor 1 (IL-18R1) (Shi et al. 2003, Kumar et al. 2002). Upon binding to IL-18R1, IL-37 facilitates the recruitment of Single Ig IL 1 related receptor (SIGIRR, TIR-8, IL-1R8) forming a complex (Nold Petry et al. 2015). These events ultimately lead to suppression of cytokine production in several types of immune cells resulting in reduced inflammation.
Where:
  IL18R1:IL37,IL37(?-218):SIGIRR = complex of IL18R1:IL37,IL37(?-218), SIGIRR
References, PMID: 25729923, 12096920, 18390730
Next: step 7, step 8

7. TBK1 phosphorylation
Inputs: TBK1 + ATP
Outputs: ADP + p-TBK1
Compartment: cytosol
Inhibitors (-): IL18R1:IL37,IL37(?-218):SIGIRR [plasma membrane]
Serine/threonine protein kinase TBK1 plays a key role in regulating inflammatory responses. TBK1 activity is regulated by phosphorylation of Ser 172 within the kinase activation loop (Kishore et al. 2002). TBK1 phosphorylation is thought to be an autoactivation event. The IL 37b:IL-18R1:SIGIRR complex can suppress TBK1 activity (Nold Petry et al. 2015, Clark K et al. 2009). This event is set as a black box event instance because the precise mechanism of TBK1 suppression by IL 37b:IL-18R1:SIGIRR complex is uncertain.
Where:
  p-TBK1: with O4'-phospho-L-tyrosine at 649
References, PMID: 25729923, 11839743, 19307177

8. STAT3 phosphorylation
Inputs: STAT3 + ATP
Outputs: p-Y705-STAT3(2-770) + ADP
Compartment: cytosol
Activators (+): IL18R1:IL37,IL37(?-218):SIGIRR [plasma membrane]
Signal transducer and activator of transcription 3 (STAT3) acts downstream of various cellular receptors and is primarily involved in gene transcription. STAT3 is activated by serine/threonine kinases (Rebe et al. 2013). The IL-37:IL-18R1:SIGIRR complex can facilitate the phosphorylation and activation of STAT3 (Nold Petry et al. 2015). However, the precise mechanism is unclear. Hence, this event is represented as a black box.
Where:
  p-Y705-STAT3(2-770): with O4'-phospho-L-tyrosine at 705
References, PMID: 25729923, 24058791

9. IL37, IL37(?-218) binds IL18BP
Inputs: IL18BP + IL37,IL37(?-218)
Outputs: IL18BP:IL37,IL37(?-218)
Compartment: extracellular region
Interleukins (IL) are immunomodulatory proteins that elicit a wide array of responses in cells and tissues. Interleukin 37 (IL-37, IL-1 F7) is a member of the IL-1 family. There are five isoforms of IL-37 (a-e) of which transcript IL-37b is known to be functional (Sharma et al. 2008). This isoform is represented in UniProt as the canonical form of IL-37 and in Reactome as the full length, unprocessed form of IL-37. Like several other IL-1 family members, IL-37 is synthesized as a precursor that requires processing (primarily by caspase 1) to attain full receptor agonist or antagonist function. (Kumar et al. 2002). IL-18 binding protein (IL-18BP) binds IL-18 with high affinity inhibiting its activity (Kim et al. 2000). Both full length and processed IL-37 bind the third extracellular domain (D3) of IL-18BP. The binding of IL-18BP to IL-37 makes it unavailable for neutralization of IL-18 activity (Bufler et al. 2002). These events ultimately lead to suppression of cytokine production in several types of immune cells resulting in reduced inflammation.
Where:
  IL18BP:IL37,IL37(?-218) = complex of IL18BP, IL37,IL37(?-218)
References, PMID: 11053080, 12381835, 12096920, 18390730

10. IL37(?-218) binds p-S423,S425-SMAD3
Inputs: IL37(?-218) + p-2S-SMAD3
Outputs: IL37(?-218):p-S423,S425-SMAD3
Compartment: cytosol
Interleukins (IL) are immunomodulatory proteins that elicit a wide array of responses in cells and tissues. Interleukin 37 (IL-37, IL-1 F7) is a member of the IL-1 family. There are five isoforms of IL-37 (a-e) of which transcript IL-37b is known to be functional (Sharma et al. 2008). This isoform is represented in UniProt as the canonical form of IL-37 and in Reactome as the full length, unprocessed form of IL-37. Like several other IL-1 family members, IL-37 is synthesized as a precursor that requires processing (primarily by caspase 1) to attain full receptor agonist or antagonist function. The putative caspase 1 cleavage site is at aspartic acid 20 (Kumar et al. 2002). Mothers against decapentaplegic homolog 3 (SMAD3) binds SMAD4 and this complex modulates the transcription of several genes downstream. IL-37(? 218) can bind phosphorylated SMAD3 in A549 cells (Nold M F et al. 2010, Grimsby S et al. 2004) and may affect its function.
Where:
  p-2S-SMAD3: with O-phospho-L-serine at 423, O-phospho-L-serine at 425
  IL37(?-218):p-S423,S425-SMAD3 = complex of IL37(?-218), p-2S-SMAD3
References, PMID: 12096920, 18390730, 15527767, 20935647
Next: step 11, step 13

11. IL37(?-218):p-S423,S425-SMAD3 translocates to the nucleus
Inputs: IL37(?-218):p-S423,S425-SMAD3 [cytosol]
Outputs: IL37(?-218):p-S423,S425-SMAD3 [nucleoplasm]
Interleukins (IL) are immunomodulatory proteins that elicit a wide array of responses in cells and tissues. Interleukin 37 (IL 37), also known as IL 1F7, is a member of the IL 1 family. There are five isoforms of IL 37 (a e) of which transcript IL 37b is known to be functional (Sharma S et al., 2008). Like several other IL 1 family members, IL 37b is synthesized as precursors that require processing (primarily by caspase 1) to attain full receptor agonist or antagonist function (Kumar S et al., 2002). Mothers against decapentaplegic homolog 3 (SMAD3) binds SMAD4 and this complex modulates the transcription of several genes downstream. Processed IL 37b can bind with phosphorylated SMAD3 in the cytosol of A549 cells (Nold M F et al., 2010, Grimsby S et al., 2004). This complex may then translocate from the cytosol to the nucleus (Nold M F et al., 2010, Dinarello et al. 2016) and may affect the function of SMAD3. These events ultimately lead to suppression of cytokine production in several types of immune cells resulting in reduced inflammation. This is a black box event because SMAD3 assisted IL-37 translocation to the nucleus is not fully understood.
References, PMID: 27060871, 12096920, 18390730, 15527767, 20935647
Next: step 12

12. PTPNs gene transcription and translation
Inputs: PTPN genes2,4,5,6,7,9,11,12,13,14,18,20,23
Outputs: PTPNs2,4,5,6,7,9,11,12,13,14,18,20,23
Compartment: nucleoplasm
Activators (+): IL37(?-218):p-S423,S425-SMAD3
Tyrosine protein phosphatase non receptors (PTPNs) are a family of enzymes that act in coordination with protein tyrosine kinases to control various signalling pathways downstream. This event represents the transcription and translation of the PTPN set comprising the members: 2, 4, 5, 6, 7, 9, 11, 12, 13, 14, 18, 20 and 23. This event is positively regulated by IL-37b(? 218):SMAD3 and promotes dephosphorylation and suppression of the activation of tyrosine phosphorylation-dependent signaling pathways such as ERK, p38 MAPK, JNK, PI3K, NF-κB, and STAT3 pathways. (Luo et al., 2017).
Where:
  PTPN genes2,4,5,6,7,9,11,12,13,14,18,20,23 = any of PTPN13 gene, PTPN4 gene, PTPN2 gene, PTPN5 gene, PTPN6 gene, PTPN7 gene, PTPN9 gene, PTPN11 gene, PTPN12 gene, PTPN14 gene, PTPN18 gene, PTPN20 gene, PTPN23 gene
  PTPNs2,4,5,6,7,9,11,12,13,14,18,20,23 = any of PTPN11, PTPN2, PTPN5, PTPN4, PTPN6, PTPN7, PTPN9, PTPN12, PTPN18, PTPN13, PTPN14, PTPN20, PTPN23
References, PMID: 28092676

13. IL37(?-218) binds SMAD3
Inputs: IL37(?-218) + SMAD3
Outputs: IL37(?-218):SMAD3
Compartment: cytosol
Interleukins (IL) are immunomodulatory proteins that elicit a wide array of responses in cells and tissues. Interleukin 37 (IL-37, IL-1 F7) is a member of the IL-1 family. There are five isoforms of IL-37 (a-e) of which transcript IL-37b is known to be functional (Sharma et al. 2008). This isoform is represented in UniProt as the canonical form of IL-37 and in Reactome as the full length, unprocessed form of IL-37. Like several other IL-1 family members, IL-37 is synthesized as a precursor that requires processing (primarily by caspase 1) to attain full receptor agonist or antagonist function. The putative caspase 1 cleavage site is at aspartic acid 20 (Kumar et al. 2002). Mothers against decapentaplegic homolog 3 (SMAD3) binds SMAD4 and this complex modulates the transcription of several genes downstream. IL-37(? 218) can bind SMAD3 (Nold M F et al. 2010, Grimsby S et al. 2004) and may affect its function.
Where:
  IL37(?-218):SMAD3 = complex of IL37(?-218), SMAD3
References, PMID: 12096920, 18390730, 15527767, 20935647

14. IL37(?-218) translocates from the cytosol to the nucleus
Inputs: IL37(?-218) [cytosol]
Outputs: IL37(?-218) [nucleoplasm]
Interleukins (IL) are immunomodulatory proteins that elicit a wide array of responses in cells and tissues. Interleukin 37 (IL-37, IL-1 F7) is a member of the IL-1 family. There are five isoforms of IL-37 (a-e) of which transcript IL-37b is known to be functional (Sharma et al. 2008). This isoform is represented in UniProt as the canonical form of IL-37 and in Reactome as the full length, unprocessed form of IL-37. Like several other IL-1 family members, IL-37 is synthesized as a precursor that requires processing (primarily by caspase 1) to attain full receptor agonist or antagonist function. The putative caspase 1 cleavage site is at aspartic acid 20 (Kumar et al. 2002). Truncated IL-37 can be translocated from the cytosol to the nucleus via a mechanism dependent on caspase 1 cleavage of IL-37 (Bulau A M et al. 2014). These events ultimately lead to suppression of cytokine production in several types of immune cells resulting in reduced inflammation.
References, PMID: 12096920, 24481253, 18390730

Genes (21): CASP1, IL18BP, IL18R1, IL37, PTPN11, PTPN12, PTPN13, PTPN14, PTPN18, PTPN2, PTPN20, PTPN23, PTPN4, PTPN5, PTPN6, PTPN7, PTPN9, SIGIRR, SMAD3, STAT3, TBK1

These steps make up the pathway: Interleukin-37 signaling
Reactome R-HSA-9008059; GO: cellular response to cytokine stimulus (GO:0071345)

Parent pathway: Interleukin-1 family signaling

Interleukins (IL) are immunomodulatory proteins that elicit a wide array of responses in cells and tissues. Interleukin 37 (IL37), also known as IL 1F7, is a member of the IL 1 family (Sharma et al. 2008). Isoform b of IL37 (referred just as IL37) is synthesized as a precursor that requires processing (primarily by caspase 1) to attain full receptor agonist or antagonist function (Kumar et al. 2002). Both full length and processed IL37 can bind to the IL 18 binding protein (IL 18BP) and the Interleukin 18 receptor 1 (IL 18R1) (Shi et al. 2003). Upon binding to the IL18R1, IL37 recruits Single Ig IL 1 related receptor (SIGIRR) (Nold-Petry et al. 2015). The IL37:IL18R1 complex can activate phosphorylation of Signal transducer and activator of transcription 3 (STAT3), Tyrosine protein kinase Mer and Phosphatidylinositol 3,4,5 trisphosphate 3 phosphatase and dual specificity protein phosphatase PTEN and can also inhibit Nuclear factor NF kappa B p105 subunit (NFKB) (Nold-Petry et al. 2015). Processed IL37 can be secreted from the cytosol to the extracellular space or translocated into the nucleus (Bulau et al. 2014). Full length IL37 can also be secreted from the cytosol to the extracellular space (Bulau et al. 2014). Processed IL37 can bind with Mothers against decapentaplegic homolog 3 (SMAD3) in the cytosol and then translocate to the nucleus, where it facilitates transcription of Tyrosine protein phosphatase non receptors (PTPNs) (Nold et al. 2010, Luo et al. 2017). These events ultimately lead to suppression of cytokine production in several types of immune cells resulting in reduced inflammation.
References, PMID: 22047735, 25729923, 28548248, 12096920, 18390730, 24481253, 12809600, 20935647